Organism: Pseudomonas aeruginosa PAO1
Source: Abasy Atlas

Activated targets (2):
- ansA (PA2253), L-asparaginase I: strong evidence
- PA2252, AGCS sodium/alanine/glycine symporter: strong evidence

Regulon: PA2251 regulon
Regulator gene: hypothetical protein
